demethyllactenocin + S-adenosyl-L-methionine = lactenocin + S-adenosyl-L-homocysteine + H(+)
Rhea reaction RHEA:75411

Left side:
- demethyllactenocin [demethyllactenocin(1+)]: CHEBI:76810; formula C37H62NO14, charge 1; SMILES CC[C@H]1OC(=O)C[C@@H](O)[C@H](C)[C@@H](O[C@@H]2O[C@H](C)[C@@H](O)[C@H]([NH+](C)C)[C@H]2O)[C@@H](CC=O)C[C@@H](C)C(=O)/C=C/C(C)=C/[C@@H]1CO[C@@H]1O[C@H](C)[C@@H](O)[C@@H](O)[C@H]1O
- S-adenosyl-L-methionine [S-adenosyl-L-methionine zwitterion]: CHEBI:59789; formula C15H23N6O5S, charge 1; SMILES C[S+](CC[C@H]([NH3+])C(=O)[O-])C[C@H]1O[C@@H](n2cnc3c(N)ncnc32)[C@H](O)[C@@H]1O
Right side:
- lactenocin [lactenocin(1+)]: CHEBI:194319; formula C38H64NO14, charge 1; SMILES CC[C@H]1OC(=O)C[C@@H](O)[C@H](C)[C@@H](O[C@@H]2O[C@H](C)[C@@H](O)[C@H]([NH+](C)C)[C@H]2O)[C@@H](CC=O)C[C@@H](C)C(=O)/C=C/C(C)=C/[C@@H]1CO[C@@H]1O[C@H](C)[C@@H](O)[C@@H](O)[C@H]1OC
- S-adenosyl-L-homocysteine [S-adenosyl-L-homocysteine zwitterion]: CHEBI:57856; formula C14H20N6O5S, charge 0; SMILES Nc1ncnc2c1ncn2[C@@H]1O[C@H](CSCC[C@H]([NH3+])C(=O)[O-])[C@@H](O)[C@H]1O
- H(+) [hydron]: CHEBI:15378; formula H, charge 1; SMILES [H+]
Reaction SMILES (left to right): CC[C@H]1OC(=O)C[C@@H](O)[C@H](C)[C@@H](O[C@@H]2O[C@H](C)[C@@H](O)[C@H]([NH+](C)C)[C@H]2O)[C@@H](CC=O)C[C@@H](C)C(=O)/C=C/C(C)=C/[C@@H]1CO[C@@H]1O[C@H](C)[C@@H](O)[C@@H](O)[C@H]1O.C[S+](CC[C@H]([NH3+])C(=O)[O-])C[C@H]1O[C@@H](N2C=NC3=C2N=CN=C3N)[C@H](O)[C@@H]1O>>CC[C@H]1OC(=O)C[C@@H](O)[C@H](C)[C@@H](O[C@@H]2O[C@H](C)[C@@H](O)[C@H]([NH+](C)C)[C@H]2O)[C@@H](CC=O)C[C@@H](C)C(=O)/C=C/C(C)=C/[C@@H]1CO[C@@H]1O[C@H](C)[C@@H](O)[C@@H](O)[C@H]1OC.NC1=NC=NC2=C1N=CN2[C@@H]1O[C@H](CSCC[C@H]([NH3+])C(=O)[O-])[C@@H](O)[C@H]1O.[H+]
Status: approved, chemically balanced.
Cross-references: MetaCyc RXN-15070

Literature: PMID:3170602
